Organism: Enterobacteriales
Source: RegPrecise 3
Regulator type: Transcription factor
Regulation mode: repressor
Genomes: Salmonella typhimurium LT2 (2 genes); Yersinia pestis KIM (1 genes); Erwinia carotovora subsp. atroseptica SCRI1043 (2 genes); Klebsiella pneumoniae subsp. pneumoniae MGH 78578 (2 genes); Citrobacter koseri ATCC BAA-895 (2 genes); Enterobacter sp. 638 (2 genes); Escherichia coli str. K-12 substr. MG1655 (2 genes); Proteus mirabilis HI4320 (2 genes)
Most common sites: GTACTTACTAAAAGTAAGTTT, AAACTTACTTTTAGTAAGTAC, GTACTTACGTAAAGTGAGTAT, AAGCTAACTTTAAGTAAGTAC, GTACTTACTTAAAGTTAGCTT, GTACTTACTAAAAGTTAGTTA

Regulated gene orthologs, most conserved first:
- qorB (Quinone oxidoreductase 2, NAD(P)H dependent (EC 1.6.5.2)): 8 of 8 genomes (STM4401, y1806, ECA4449, KPN_04605, CKO_03618, Ent638_0383, b4211, PMI0976)
- qorR (Redox-sensing transcriptional regulator QorR, HxlR family): 7 of 8 genomes (STM4402, ECA4450, KPN_04606, CKO_03617, Ent638_0384, b4212, PMI0975)

Regulog: QorR - Enterobacteriales
Biological process: Energy metabolism
Regulator family: HxlR
